Regulon: YkvE regulon
Species: Bacillus subtilis 168
Database: DBTBS 4.1
Description: 2-Methylhydroquinone (thiol stress) resistance repressor
Factor type: MarR-type
Consensus sequence: tATCTcgaAtTCgAGATaaaa
Positions: relative to the transcription start

Repressed targets (5):
- yvaB: SigA promoter, site GGAAAGTTAAATAATCTTTAATTCGAGATGTTTTACTTGAAAGTAAATTTC at -70:-20, Towe S, et al. (2007): AR 2D-gel GS FT
Operon mhqED
  - yodE, putative thiol-dependent lyase/dioxygenase: SigA promoter, site AATAATAAATATCTTGAAATCGAGATAAATAGGAGTGAGA at -10:+30, Towe S, et al. (2007): AR 2D-gel GS FT
  - yodD, putative hydrolase
- mhqA, hydroquinone-specific extradiol dioxygenase: SigA promoter, site TATGATATGATATCTCGAAATCGAGATAAAATAACCTGGAG at +20:+60, Towe S, et al. (2007): AR 2D-gel GS HM
Operon mhqNOP
  - ydfN, putative oxidoreductase: SigA promoter, site ATTTTACTATTATCTCATATTCAAGATATTTTAATTTGAGATATTTGGTCGGAAAGATCAGCGATCAAGCGCAACTCTAAGTGTTCAATCGTTGTCAGTTCTTTTACACAATATTCAATATGATTTTTTATAACATAATATCTCGAATTCGAGATAAAAGGGAGTGTAGCGTAAT at -15:+160, Towe S, et al. (2007): AR 2D-gel GS FT
